Reaction: acetyl-CoA + (R)-(1-aminoethyl)phosphonic acid = [(1R)-1-acetamidoethyl]phosphonate + 2 H(+) + CoA
Mass and charge balanced.

The same reaction in each source database:
- MetaCyc: [(R)-1-aminoethyl]phosphonate + acetyl-CoA => [(1R)-1-acetamidoethyl]phosphonate + coenzyme A + H+
- ModelSEED: Acetyl-CoA + D-(1-Aminoethyl)phosphonate = CoA + [(1R)-1-acetamidoethyl]phosphonate

Names: (aminoalkyl)phosphonate N-acetyltransferase
EC numbers: 2.3.1.280 ((aminoalkyl)phosphonate N-acetyltransferase)
Source identifiers: MetaCyc RXN-17961, ModelSEED rxn45428
MetaNetX MNXR143991
